UROS (uroporphyrinogen III synthase)
Signalling relations curated in SPIKE. Organism: Homo sapiens.

- Interacts with: UBQLN4 (IP) [PMID 16713569]